Published model iCB925: Ubiquinone Biosynthesis
Organism: an organism that the file does not name
1 reaction and 2 genes.
The model file names no subsystems; reactions are grouped by the subsystem or pathway that their identifiers have in BiGG, VMH, KEGG or MetaCyc, so a group may be only a fragment of its pathway.

1. URFGTT, EC 2.1.1.163, 2.1.1.201
   2ombz + amet => 2ommb + ahcys + h  (cytoplasm)
   Genes: Cbei_2963 or Cbei_3481

Genes: Cbei_2963, Cbei_3481